LTV1: pathway-derived functional interactions
Reactome functional interaction network. Organism: Homo sapiens.

- LTV1 is acted on by [activation, same complex, shared input] CSNK1D, CSNK1E.
- LTV1 is acted on by [activation] BUD23.
- LTV1 is acted on by [catalysis, same complex, shared input] NOB1.
- LTV1 is functionally linked, without direction, to [same complex] BYSL, FAU, PNO1, RIOK1, RIOK2, RPP14, RPP21, RPP25, RPP30, RPP38, RPP40, RPS10, RPS11, RPS12, RPS13, RPS14, RPS15, RPS15A, RPS16, RPS17, RPS18, RPS19, RPS2, RPS20, RPS21, RPS23, RPS24, RPS25, RPS26, RPS27, RPS27A, RPS28, RPS29, RPS3, RPS3A, RPS4X, RPS4Y1, RPS5, RPS6, RPS7, RPS8, RPS9, RPSA, TSR1.
- LTV1 is functionally linked, without direction, to [shared input] RIOK3.